Possible Homo sapiens genes, matched automatically to the figure's text: MTOR, GSK3B, CTNNB1

Caption: Ethanol impairs Akt signaling by disrupting the interaction of Akt with the plasma membrane, disturbing the interdomain conformational change of Akt, which normally exposes Thr308 and Ser473 for subsequent phosphorylation and activation. Deactivation of Akt results in activation of downstream kinase GSK3β and subsequent increased β-catenin degradation. SC-79 blocks the interaction of Akt with the plasma membrane while inducing a conformational change in cytoplasmic Akt in the Akt/GSK3β/β-catenin signaling pathway. PIP3, phosphatidylinositol 3,4,5-trisphosphate; PH, pleckstrin homology; mTOR, mammalian target of rapamycin; GSK-3β, glycogen synthesis kinase-3β.
Paper: Novel Akt activator SC-79 is a potential treatment for alcohol-induced osteonecrosis of the femoral head. Yi-Xuan Chen, et al. Oncotarget. 2017 May 9;8(19):31065-31078. PMC5458189, Figure 7
Pathway figure: Novel Akt activator SC-79 is a potential treatment for alcohol-induced osteonecrosis of the femoral head
